Pathway: L-histidine biosynthesis
Organism: Bacillus cereus (strain ATCC 14579 / DSM 31 / CCUG 7414 / JCM 2152 / NBRC 15305 / NCIMB 9373 / NCTC 2599 / NRRL B-3711)

Class: Amino-acid biosynthesis

Sub-pathway: L-histidine from 5-phospho-alpha-D-ribose 1-diphosphate
Step 1 of 9: ATP phosphoribosyltransferase, gene hisG (BC_1405), UniProt Q81G07, EC 2.4.2.17
  1-(5-phospho-beta-D-ribosyl)-ATP + diphosphate = 5-phospho-alpha-D-ribose 1-diphosphate + ATP [RHEA:18473]
  Location: Cytoplasm
  Evidence for the pathway: by sequence model
Step 1 of 9: ATP phosphoribosyltransferase regulatory subunit, gene hisZ (BC_1404), UniProt Q81G08
  Location: Cytoplasm
  Function: Required for the first step of histidine biosynthesis. May allow the feedback regulation of ATP phosphoribosyltransferase activity by histidine.
  Evidence for the pathway: by sequence model
Step 2 of 9: Phosphoribosyl-ATP pyrophosphatase, gene hisE (BC_1412), UniProt Q81G00, EC 3.6.1.31
  1-(5-phospho-beta-D-ribosyl)-ATP + H2O = 1-(5-phospho-beta-D-ribosyl)-5'-AMP + diphosphate + H(+) [RHEA:22828]
  Location: Cytoplasm
  Evidence for the pathway: by sequence model
Step 3 of 9: Phosphoribosyl-AMP cyclohydrolase, gene hisI (BC_1411), UniProt Q81G01, EC 3.5.4.19
  1-(5-phospho-beta-D-ribosyl)-5'-AMP + H2O = 1-(5-phospho-beta-D-ribosyl)-5-[(5-phospho-beta-D-ribosylamino)methylideneamino]imidazole-4-carboxamide [RHEA:20049]
  Cofactors: Mg(2+), Zn(2+)
  Location: Cytoplasm
  Function: Catalyzes the hydrolysis of the adenine ring of phosphoribosyl-AMP.
  Evidence for the pathway: by sequence model
Step 4 of 9: 1-(5-phosphoribosyl)-5-[(5-phosphoribosylamino)methylideneamino] imidazole-4-carboxamide isomerase, gene hisA (BC_1409), UniProt Q81G03, EC 5.3.1.16
  1-(5-phospho-beta-D-ribosyl)-5-[(5-phospho-beta-D-ribosylamino)methylideneamino]imidazole-4-carboxamide = 5-[(5-phospho-1-deoxy-D-ribulos-1-ylimino)methylamino]-1-(5-phospho-beta-D-ribosyl)imidazole-4-carboxamide [RHEA:15469]
  Location: Cytoplasm
  Evidence for the pathway: by sequence model
Step 5 of 9: Imidazole glycerol phosphate synthase subunit HisF, gene hisF (BC_1410), UniProt Q81G02, EC 4.3.2.10
  5-[(5-phospho-1-deoxy-D-ribulos-1-ylimino)methylamino]-1-(5-phospho-beta-D-ribosyl)imidazole-4-carboxamide + L-glutamine = D-erythro-1-(imidazol-4-yl)glycerol 3-phosphate + 5-amino-1-(5-phospho-beta-D-ribosyl)imidazole-4-carboxamide + L-glutamate + H(+) [RHEA:24793]
  Location: Cytoplasm
  Function: IGPS catalyzes the conversion of PRFAR and glutamine to IGP, AICAR and glutamate. The HisF subunit catalyzes the cyclization activity that produces IGP and AICAR from PRFAR using the ammonia provided by the HisH subunit.
  Evidence for the pathway: by sequence model
Step 5 of 9: Imidazole glycerol phosphate synthase subunit HisH, gene hisH (BC_1408), UniProt Q81G04, EC 4.3.2.10, 3.5.1.2
  5-[(5-phospho-1-deoxy-D-ribulos-1-ylimino)methylamino]-1-(5-phospho-beta-D-ribosyl)imidazole-4-carboxamide + L-glutamine = D-erythro-1-(imidazol-4-yl)glycerol 3-phosphate + 5-amino-1-(5-phospho-beta-D-ribosyl)imidazole-4-carboxamide + L-glutamate + H(+) [RHEA:24793]
  L-glutamine + H2O = L-glutamate + NH4(+) [RHEA:15889]
  Location: Cytoplasm
  Function: IGPS catalyzes the conversion of PRFAR and glutamine to IGP, AICAR and glutamate. The HisH subunit catalyzes the hydrolysis of glutamine to glutamate and ammonia as part of the synthesis of IGP and AICAR. The resulting ammonia molecule is channeled to the active site of HisF.
  Evidence for the pathway: by sequence model
Step 6 of 9: Imidazoleglycerol-phosphate dehydratase, gene hisB (BC_1407), UniProt Q81G05, EC 4.2.1.19
  D-erythro-1-(imidazol-4-yl)glycerol 3-phosphate = 3-(imidazol-4-yl)-2-oxopropyl phosphate + H2O [RHEA:11040]
  Location: Cytoplasm
  Evidence for the pathway: by sequence model
Step 7 of 9: Histidinol-phosphate aminotransferase 1, gene hisC1 (BC_1518), UniProt Q81FQ1, EC 2.6.1.9
  L-histidinol phosphate + 2-oxoglutarate = 3-(imidazol-4-yl)-2-oxopropyl phosphate + L-glutamate [RHEA:23744]
  Cofactors: pyridoxal 5'-phosphate
Step 7 of 9: Histidinol-phosphate aminotransferase 2, gene hisC2 (BC_2940), UniProt Q81C43, EC 2.6.1.9
  L-histidinol phosphate + 2-oxoglutarate = 3-(imidazol-4-yl)-2-oxopropyl phosphate + L-glutamate [RHEA:23744]
  Cofactors: pyridoxal 5'-phosphate
Step 9 of 9: Histidinol dehydrogenase, gene hisD (BC_1406), UniProt Q81G06, EC 1.1.1.23
  L-histidinol + 2 NAD(+) + H2O = L-histidine + 2 NADH + 3 H(+) [RHEA:20641]
  Cofactors: Zn(2+)
  Function: Catalyzes the sequential NAD-dependent oxidations of L-histidinol to L-histidinaldehyde and then to L-histidine.
  Evidence for the pathway: by sequence model
